Reaction: meromycolyl-[acyl-carrier protein]:NAD+ oxidoreductase
KEGG reaction R12236

## Equation
Meromycolyl-[acyl-carrier protein] + NAD+ <=> trans-Delta2-Meromycolyl-[acyl-carrier protein] + NADH + H+

## Compounds
NAD+ (C00003, C21H28N7O14P2)
NADH (C00004, C21H29N7O14P2)
H+ (C00080, H)
trans-Delta2-Meromycolyl-[acyl-carrier protein] (C22022)
Meromycolyl-[acyl-carrier protein] (C22023, C3H4OSR2)

## Substrate-product pairs
trans-Delta2-Meromycolyl-[acyl-carrier protein] / Meromycolyl-[acyl-carrier protein] (RC00120)

## Enzymes
meromycolic acid enoyl-[acyl-carrier-protein] reductase (EC 1.3.1.118)

## Orthologs
meromycolic acid enoyl-[acyl-carrier protein] reductase (inhA, K11611)
